MNXR106692: nitroethane:oxygen oxidoreductase

Reaction: nitrite + H(+) + H2O2 + acetaldehyde = nitroethane + O2 + H2O
Mass and charge balanced.
EC numbers: 1.7.3.1 (nitroalkane oxidase)

The same reaction in each source database:
- KEGG R00799 (nitroethane:oxygen oxidoreductase): Nitrite + Acetaldehyde + Hydrogen peroxide <=> Nitroethane + Oxygen + H2O
- MetaCyc NITROETHANE-OXIDASE-RXN (Nitroethane reductase): nitroethane + dioxygen + H2O => acetaldehyde + nitrite + hydrogen peroxide + H+
- Rhea 50772: nitroethane + O2 + H2O = acetaldehyde + nitrite + H2O2 + H(+)
- SABIO-RK 1144: Acetaldehyde + H2O2 + Nitrite = H2O + O2 + Nitroethane
- ModelSEED rxn00573 (Nitroethane:oxygen oxidoreductase; Nitroethane oxidase; Nitroethane reductase; R00799): H2O2 + Acetaldehyde + Nitrite = H2O + O2 + Nitroethane
